Prdm2 (MGI:MGI:107628)
Organism: Mus musculus
Type: Gene Ontology causal activity model

Annotated activities:
- Prdm2 acts causally upstream of or within determination of adult lifespan [mutant phenotype: PMID 11544182]
Other statements:
- Prdm2 (located in nucleus) [sequence orthology: PMID 11544182]